METTL1 (Homo sapiens): relations recorded in Comparative Toxicogenomics Database
Pathway Commons computed the links between genes from records about chemicals. Many just mean that two genes share a chemical or a treatment in the cited papers.

METTL1 has its expression controlled by PIK3CA [PMID 20453058]; PPARA [PMID 19710929].
METTL1 has its state changed by ABCC1 [PMID 12018890, 23052202, 26598702]; AQP9 [PMID 15336539, 16968895, 19100828, 23563754, 25953102, 26598702]; CSF3 [PMID 22940758, 26598702]; SLC2A1 [PMID 17064664, 26598702].
METTL1 is affected by 17beta-estradiol [PMID 31614463]; Arsenic Trioxide [PMID 26598702]; N(alpha)-methyl-L-tryptophan [PMID 31054353]; all-trans-retinoic acid [PMID 23724009, 33167477]; aristolochic acid A [PMID 33212167]; atrazine [PMID 22378314]; cadmium atom [PMID 23369406]; caffeine [PMID 35688186]; copper(II) sulfate [PMID 19549813]; coumestrol [PMID 19167446]; cyclosporin A [PMID 19770486, 20106945, 27989131]; cylindrospermopsin [PMID 24921660]; doxorubicin [PMID 29803840]; ethyl methanesulfonate [PMID 23649840]; hydrogen peroxide [PMID 20044591]; ivermectin [PMID 32959892]; methyl methanesulfonate [PMID 23649840]; nickel atom [PMID 24768652, 25583101]; perfluorononanoic acid [PMID 32588087]; phenobarbital [PMID 19159669]; pirinixic acid [PMID 19710929]; silicon dioxide [PMID 25895662]; sodium arsenite [PMID 21457566, 29361514]; sunitinib [PMID 31533062]; urethane [PMID 28818685].